hsa-miR-637
Homo sapiens, miRTarBase

Content: experimentally tested microRNA to target interactions; genes are those of the organism named

Repressed targets with strong evidence (4):
- PACS2 (phosphofurin acidic cluster sorting protein 2): Luciferase reporter assay (site CCCGCCUAAGAGAUGCCCCCAGC); PMID 35951762
- FOXM1 (forkhead box M1): Luciferase reporter assay, Western blotting, qRT-PCR (site 5'-ACUGAUGAUGAUUAGCUGCUGCCGAC-3'); PMID 34519627
- AKT1 (AKT serine/threonine kinase 1): Immunohistochemistry, In situ hybridization, Western blot, Luciferase reporter assay (site caggcacacagcagcCCCCCAGc); PMID 25597410
- SP7 (Sp7 transcription factor): Luciferase reporter assay, qRT-PCR, Western blot (site CCCCAGGGTCAGGGAGGCTGCCCCCAGG, CCCCAGGGTCAGGGAGGCTGCCACGAGG); PMID 21880893

Weak evidence from HITS-CLIP, PMID 19536157 (4):
- FAM193A (family with sequence similarity 193 member A)
- KCNC3 (potassium voltage-gated channel subfamily C member 3)
- TAOK1 (TAO kinase 1)
- TRMT5 (tRNA methyltransferase 5)

Weak evidence from HITS-CLIP, PMID 23313552 (6):
ALPI CHST6 CYBRD1 RNF144B TBXA2R ZBTB7A

Weak evidence from HITS-CLIP, PMID 23824327 (11):
ATL3, BMP7, C8orf17, CCNF, CD40LG, FAM167B, FNBP1, HOXB5, PCDHB2, RASA4, SHISA2

Weak evidence from HITS-CLIP, PMID 28735896 (2):
- ITPA (inosine triphosphatase)
- MAN2B2 (mannosidase alpha class 2B member 2)

Weak evidence from PAR-CLIP, PMID 20371350 (5):
CERS1, HNRNPAB, RAP1GAP2, RUNX3, TGOLN2

Weak evidence from PAR-CLIP, PMID 21572407 (5):
RBFOX2, ENTPD5, PHF8, ORMDL3, TNRC18P2

Weak evidence from PAR-CLIP, PMID 22012620 (4):
CLASP1, AR, HOXA13, TRIM71

Weak evidence from PAR-CLIP, PMID 22100165 (2):
ACP3, NCEH1

Weak evidence from PAR-CLIP, PMID 22291592 (2):
- ADAMTS14 (ADAM metallopeptidase with thrombospondin type 1 motif 14)
- DPY19L1 (dpy-19 like C-mannosyltransferase 1)

Weak evidence from PAR-CLIP, PMID 23446348 (4):
KIF18B, NDUFA12, PPP1R9B, RTL8A

Weak evidence from PAR-CLIP, PMID 23592263 (18):
- THSD4 (thrombospondin type 1 domain containing 4)
- ARL8A (ARF like GTPase 8A)
- CALR (calreticulin)
- EFNA1 (ephrin A1)
- SLC47A1 (solute carrier family 47 member 1)
- USP22 (ubiquitin specific peptidase 22)
- PRX (periaxin)
- UNC5B (unc-5 netrin receptor B)
- STMN3 (stathmin 3)
- CLSTN1 (calsyntenin 1)
- PRP4K (pre-mRNA processing factor kinase PRP4K)
- METTL6 (methyltransferase 6, tRNA N3-cytidine)
- TRIM44 (TRIM family member 44)
- UBE4A (ubiquitination factor E4A)
- IP6K1 (inositol hexakisphosphate kinase 1)
- WWP2 (WW domain containing E3 ubiquitin protein ligase 2)
- LRRC58 (leucine rich repeat containing 58)
- RTBDN (retbindin)

Weak evidence from PAR-CLIP, PMID 24398324 (3):
NRBP1, USH1G, ZNF385A

Weak evidence from PAR-CLIP, PMID 26701625 (30):
RBM28, FKBP8, SZRD1, NCKAP5L, NACC1, PKM, DAB2IP, ZNF251, SBF1, CHAC1, SUSD6, RPL28, ACVRL1, R3HDM4, KCNH2, CBX6, GALNT10, MIDN, SCAMP4, FBRS, CDKN1A, WDR45B, PKMYT1, ZC3H7B, TFAP4,
DDA1, HS6ST1, REXO1, TOR2A, ARHGDIA

Weak evidence from PAR-CLIP, PMID 27292025 (7):
- GPRC5C (G protein-coupled receptor class C group 5 member C)
- MYBL2 (MYB proto-oncogene like 2)
- GDE1 (glycerophosphodiester phosphodiesterase 1)
- TLN1 (talin 1)
- SPCS3 (signal peptidase complex subunit 3)
- NEURL1 (neuralized E3 ubiquitin protein ligase 1)
- KLK4 (kallikrein related peptidase 4)

Weak evidence from qRT-PCR, PMID 23362149 (1):
- COL4A1 (collagen type IV alpha 1 chain)
